Organism: Lactobacillus salivarius subsp. salivarius UCC118
Source: RegPrecise 3
Regulator type: RNA regulatory element
Size: 2 genes in 1 operons
Method: comparative genomics reconstruction; positions are relative to the first gene's start codon

Regulated operons:
- hisS-aspS. Element: TAAAGCCGAATGAAA... at -243 (score 76.3). Genes: hisS (LSL_0852): Histidyl-tRNA synthetase (EC 6.1.1.21); aspS (LSL_0853): Aspartyl-tRNA synthetase (EC 6.1.1.12).

Regulon: T-box(Asp) regulon
Biological process: Amino acid metabolism
Effector: Asp-tRNA
Regulator family: RF00230
Regulog: T-box(Asp) - Lactobacillaceae
